KHK (ketohexokinase (fructokinase))
Signalling relations curated in SPIKE. Organism: Homo sapiens.

Interacts with: LYZ (Y2H) [PMID 17145710, 17353931]; LCN1 (Y2H) [PMID 17145710, 17353931]; DEDD (Y2H) [PMID 17145710, 17353931]; SNRPB (Y2H) [PMID 17145710, 17353931]; ILK (Y2H) [PMID 17145710]; CDK5RAP3 (Y2H) [PMID 17145710, 17353931]; RNPS1 (Y2H) [PMID 17145710, 17353931]; CD2BP2 (Y2H) [PMID 17145710, 17353931]; ARRB1 (Y2H) [PMID 17145710, 17353931]; RANBP3 (IP) [PMID 17353931]; AP2S1 (IP) [PMID 17353931]